Curated chemical-gene interactions, Comparative Toxicogenomics Database (part 15 of 110)
Organism: Homo sapiens

- [NOG protein co-treated with Panobinostat co-treated with the compound co-treated with 4-(5-benzo(1,3)dioxol-5-yl-4-pyridin-2-yl-1H-imidazol-2-yl)benzamide] results in increased expression of CD44 mRNA (PMID 27188386)
- [NOG protein co-treated with Phenylmercuric Acetate co-treated with the compound co-treated with 4-(5-benzo(1,3)dioxol-5-yl-4-pyridin-2-yl-1H-imidazol-2-yl)benzamide] results in increased expression of CD44 mRNA (PMID 27188386)
- [NOG protein co-treated with Valproic Acid co-treated with the compound co-treated with 4-(5-benzo(1,3)dioxol-5-yl-4-pyridin-2-yl-1H-imidazol-2-yl)benzamide] results in increased expression of CD44 mRNA (PMID 27188386)
- [NOG protein co-treated with Valproic Acid co-treated with the compound co-treated with 4-(5-benzo(1,3)dioxol-5-yl-4-pyridin-2-yl-1H-imidazol-2-yl)benzamide] results in decreased expression of CD46 mRNA (PMID 27188386)
- [NOG protein co-treated with Valproic Acid co-treated with the compound co-treated with 4-(5-benzo(1,3)dioxol-5-yl-4-pyridin-2-yl-1H-imidazol-2-yl)benzamide] results in decreased expression of CD47 mRNA (PMID 27188386)
- [NOG protein co-treated with Valproic Acid co-treated with the compound co-treated with 4-(5-benzo(1,3)dioxol-5-yl-4-pyridin-2-yl-1H-imidazol-2-yl)benzamide] results in increased expression of CD47 mRNA (PMID 27188386)
- [NOG protein co-treated with Panobinostat co-treated with the compound co-treated with 4-(5-benzo(1,3)dioxol-5-yl-4-pyridin-2-yl-1H-imidazol-2-yl)benzamide] results in increased expression of CD52 mRNA (PMID 27188386)
- [NOG protein co-treated with Vorinostat co-treated with the compound co-treated with 4-(5-benzo(1,3)dioxol-5-yl-4-pyridin-2-yl-1H-imidazol-2-yl)benzamide] results in increased expression of CD52 mRNA (PMID 27188386)
- [NOG protein co-treated with Panobinostat co-treated with the compound co-treated with 4-(5-benzo(1,3)dioxol-5-yl-4-pyridin-2-yl-1H-imidazol-2-yl)benzamide] results in increased expression of CD55 mRNA (PMID 27188386)
- [NOG protein co-treated with Valproic Acid co-treated with the compound co-treated with 4-(5-benzo(1,3)dioxol-5-yl-4-pyridin-2-yl-1H-imidazol-2-yl)benzamide] results in increased expression of CD55 mRNA (PMID 27188386)
- [NOG protein co-treated with entinostat co-treated with the compound co-treated with 4-(5-benzo(1,3)dioxol-5-yl-4-pyridin-2-yl-1H-imidazol-2-yl)benzamide] results in increased expression of CD58 mRNA (PMID 27188386)
- [NOG protein co-treated with Phenylmercuric Acetate co-treated with the compound co-treated with 4-(5-benzo(1,3)dioxol-5-yl-4-pyridin-2-yl-1H-imidazol-2-yl)benzamide] results in increased expression of CD58 mRNA (PMID 27188386)
- [NOG protein co-treated with Valproic Acid co-treated with the compound co-treated with 4-(5-benzo(1,3)dioxol-5-yl-4-pyridin-2-yl-1H-imidazol-2-yl)benzamide] results in increased expression of CD58 mRNA (PMID 27188386)
- [NOG protein co-treated with Phenylmercuric Acetate co-treated with the compound co-treated with 4-(5-benzo(1,3)dioxol-5-yl-4-pyridin-2-yl-1H-imidazol-2-yl)benzamide] results in increased expression of CD59 mRNA (PMID 27188386)
- [NOG protein co-treated with Phenylmercuric Acetate co-treated with the compound co-treated with 4-(5-benzo(1,3)dioxol-5-yl-4-pyridin-2-yl-1H-imidazol-2-yl)benzamide] results in increased expression of CD63 mRNA (PMID 27188386)
- [NOG protein co-treated with Panobinostat co-treated with the compound co-treated with 4-(5-benzo(1,3)dioxol-5-yl-4-pyridin-2-yl-1H-imidazol-2-yl)benzamide] results in increased expression of CD74 mRNA (PMID 27188386)
- [NOG protein co-treated with Valproic Acid co-treated with the compound co-treated with 4-(5-benzo(1,3)dioxol-5-yl-4-pyridin-2-yl-1H-imidazol-2-yl)benzamide] results in decreased expression of CD82 mRNA (PMID 27188386)
- [NOG protein co-treated with belinostat co-treated with the compound co-treated with 4-(5-benzo(1,3)dioxol-5-yl-4-pyridin-2-yl-1H-imidazol-2-yl)benzamide] results in increased expression of CD9 mRNA (PMID 27188386)
- [NOG protein co-treated with entinostat co-treated with the compound co-treated with 4-(5-benzo(1,3)dioxol-5-yl-4-pyridin-2-yl-1H-imidazol-2-yl)benzamide] results in increased expression of CD9 mRNA (PMID 27188386)
- [NOG protein co-treated with mercuric bromide co-treated with the compound co-treated with 4-(5-benzo(1,3)dioxol-5-yl-4-pyridin-2-yl-1H-imidazol-2-yl)benzamide] results in increased expression of CD9 mRNA (PMID 27188386)
- [NOG protein co-treated with methylmercuric chloride co-treated with the compound co-treated with 4-(5-benzo(1,3)dioxol-5-yl-4-pyridin-2-yl-1H-imidazol-2-yl)benzamide] results in increased expression of CD9 mRNA (PMID 27188386)
- [NOG protein co-treated with Panobinostat co-treated with the compound co-treated with 4-(5-benzo(1,3)dioxol-5-yl-4-pyridin-2-yl-1H-imidazol-2-yl)benzamide] results in increased expression of CD9 mRNA (PMID 27188386)
- [NOG protein co-treated with Phenylmercuric Acetate co-treated with the compound co-treated with 4-(5-benzo(1,3)dioxol-5-yl-4-pyridin-2-yl-1H-imidazol-2-yl)benzamide] results in increased expression of CD9 mRNA (PMID 27188386)
- [NOG protein co-treated with trichostatin A co-treated with the compound co-treated with 4-(5-benzo(1,3)dioxol-5-yl-4-pyridin-2-yl-1H-imidazol-2-yl)benzamide] results in increased expression of CD9 mRNA (PMID 27188386)
- [NOG protein co-treated with Valproic Acid co-treated with the compound co-treated with 4-(5-benzo(1,3)dioxol-5-yl-4-pyridin-2-yl-1H-imidazol-2-yl)benzamide] results in increased expression of CD9 mRNA (PMID 27188386)
- [NOG protein co-treated with Vorinostat co-treated with the compound co-treated with 4-(5-benzo(1,3)dioxol-5-yl-4-pyridin-2-yl-1H-imidazol-2-yl)benzamide] results in increased expression of CD9 mRNA (PMID 27188386)
- [NOG protein co-treated with Phenylmercuric Acetate co-treated with the compound co-treated with 4-(5-benzo(1,3)dioxol-5-yl-4-pyridin-2-yl-1H-imidazol-2-yl)benzamide] results in decreased expression of CD93 mRNA (PMID 27188386)
- [NOG protein co-treated with Phenylmercuric Acetate co-treated with the compound co-treated with 4-(5-benzo(1,3)dioxol-5-yl-4-pyridin-2-yl-1H-imidazol-2-yl)benzamide] results in increased expression of CD99 mRNA (PMID 27188386)
- [NOG protein co-treated with trichostatin A co-treated with the compound co-treated with 4-(5-benzo(1,3)dioxol-5-yl-4-pyridin-2-yl-1H-imidazol-2-yl)benzamide] results in increased expression of CD99 mRNA (PMID 27188386)
- [NOG protein co-treated with Valproic Acid co-treated with the compound co-treated with 4-(5-benzo(1,3)dioxol-5-yl-4-pyridin-2-yl-1H-imidazol-2-yl)benzamide] results in increased expression of CD99 mRNA (PMID 27188386)
- [NOG protein co-treated with entinostat co-treated with the compound co-treated with 4-(5-benzo(1,3)dioxol-5-yl-4-pyridin-2-yl-1H-imidazol-2-yl)benzamide] results in decreased expression of CD99L2 mRNA (PMID 27188386)
- [NOG protein co-treated with Valproic Acid co-treated with the compound co-treated with 4-(5-benzo(1,3)dioxol-5-yl-4-pyridin-2-yl-1H-imidazol-2-yl)benzamide] results in decreased expression of CD99L2 mRNA (PMID 27188386)
- [NOG protein co-treated with entinostat co-treated with the compound co-treated with 4-(5-benzo(1,3)dioxol-5-yl-4-pyridin-2-yl-1H-imidazol-2-yl)benzamide] results in increased expression of CDA mRNA (PMID 27188386)
- [NOG protein co-treated with Phenylmercuric Acetate co-treated with the compound co-treated with 4-(5-benzo(1,3)dioxol-5-yl-4-pyridin-2-yl-1H-imidazol-2-yl)benzamide] results in decreased expression of CDA mRNA (PMID 27188386)
- [NOG protein co-treated with Valproic Acid co-treated with the compound co-treated with 4-(5-benzo(1,3)dioxol-5-yl-4-pyridin-2-yl-1H-imidazol-2-yl)benzamide] results in increased expression of CDA mRNA (PMID 27188386)
- [NOG protein co-treated with Valproic Acid co-treated with the compound co-treated with 4-(5-benzo(1,3)dioxol-5-yl-4-pyridin-2-yl-1H-imidazol-2-yl)benzamide] results in increased expression of CDADC1 mRNA (PMID 27188386)
- [NOG protein co-treated with entinostat co-treated with the compound co-treated with 4-(5-benzo(1,3)dioxol-5-yl-4-pyridin-2-yl-1H-imidazol-2-yl)benzamide] results in decreased expression of CDC14A mRNA (PMID 27188386)
- [NOG protein co-treated with Phenylmercuric Acetate co-treated with the compound co-treated with 4-(5-benzo(1,3)dioxol-5-yl-4-pyridin-2-yl-1H-imidazol-2-yl)benzamide] results in decreased expression of CDC14A mRNA (PMID 27188386)
- [NOG protein co-treated with trichostatin A co-treated with the compound co-treated with 4-(5-benzo(1,3)dioxol-5-yl-4-pyridin-2-yl-1H-imidazol-2-yl)benzamide] results in decreased expression of CDC14A mRNA (PMID 27188386)
- [NOG protein co-treated with Valproic Acid co-treated with the compound co-treated with 4-(5-benzo(1,3)dioxol-5-yl-4-pyridin-2-yl-1H-imidazol-2-yl)benzamide] results in decreased expression of CDC14A mRNA (PMID 27188386)
- [NOG protein co-treated with mercuric bromide co-treated with the compound co-treated with 4-(5-benzo(1,3)dioxol-5-yl-4-pyridin-2-yl-1H-imidazol-2-yl)benzamide] results in increased expression of CDC14B mRNA (PMID 27188386)
- [NOG protein co-treated with p-Chloromercuribenzoic Acid co-treated with the compound co-treated with 4-(5-benzo(1,3)dioxol-5-yl-4-pyridin-2-yl-1H-imidazol-2-yl)benzamide] results in increased expression of CDC14B mRNA (PMID 27188386)
- [NOG protein co-treated with Phenylmercuric Acetate co-treated with the compound co-treated with 4-(5-benzo(1,3)dioxol-5-yl-4-pyridin-2-yl-1H-imidazol-2-yl)benzamide] results in increased expression of CDC14B mRNA (PMID 27188386)
- [NOG protein co-treated with trichostatin A co-treated with the compound co-treated with 4-(5-benzo(1,3)dioxol-5-yl-4-pyridin-2-yl-1H-imidazol-2-yl)benzamide] results in decreased expression of CDC25C mRNA (PMID 27188386)
- [NOG protein co-treated with trichostatin A co-treated with the compound co-treated with 4-(5-benzo(1,3)dioxol-5-yl-4-pyridin-2-yl-1H-imidazol-2-yl)benzamide] results in decreased expression of CDC27 mRNA (PMID 27188386)
- [NOG protein co-treated with trichostatin A co-treated with the compound co-treated with 4-(5-benzo(1,3)dioxol-5-yl-4-pyridin-2-yl-1H-imidazol-2-yl)benzamide] results in decreased expression of CDC40 mRNA (PMID 27188386)
- [NOG protein co-treated with p-Chloromercuribenzoic Acid co-treated with the compound co-treated with 4-(5-benzo(1,3)dioxol-5-yl-4-pyridin-2-yl-1H-imidazol-2-yl)benzamide] results in increased expression of CDC42BPA mRNA (PMID 27188386)
- [NOG protein co-treated with Phenylmercuric Acetate co-treated with the compound co-treated with 4-(5-benzo(1,3)dioxol-5-yl-4-pyridin-2-yl-1H-imidazol-2-yl)benzamide] results in increased expression of CDC42EP2 mRNA (PMID 27188386)
- [NOG protein co-treated with Panobinostat co-treated with the compound co-treated with 4-(5-benzo(1,3)dioxol-5-yl-4-pyridin-2-yl-1H-imidazol-2-yl)benzamide] results in decreased expression of CDC42EP3 mRNA (PMID 27188386)
- [NOG protein co-treated with Phenylmercuric Acetate co-treated with the compound co-treated with 4-(5-benzo(1,3)dioxol-5-yl-4-pyridin-2-yl-1H-imidazol-2-yl)benzamide] results in increased expression of CDC42EP3 mRNA (PMID 27188386)
- [NOG protein co-treated with trichostatin A co-treated with the compound co-treated with 4-(5-benzo(1,3)dioxol-5-yl-4-pyridin-2-yl-1H-imidazol-2-yl)benzamide] results in decreased expression of CDC42EP3 mRNA (PMID 27188386)
- [NOG protein co-treated with Panobinostat co-treated with the compound co-treated with 4-(5-benzo(1,3)dioxol-5-yl-4-pyridin-2-yl-1H-imidazol-2-yl)benzamide] results in increased expression of CDC42EP5 mRNA (PMID 27188386)
- [NOG protein co-treated with Phenylmercuric Acetate co-treated with the compound co-treated with 4-(5-benzo(1,3)dioxol-5-yl-4-pyridin-2-yl-1H-imidazol-2-yl)benzamide] results in decreased expression of CDC42EP5 mRNA (PMID 27188386)
- [NOG protein co-treated with trichostatin A co-treated with the compound co-treated with 4-(5-benzo(1,3)dioxol-5-yl-4-pyridin-2-yl-1H-imidazol-2-yl)benzamide] results in increased expression of CDC42EP5 mRNA (PMID 27188386)
- [NOG protein co-treated with trichostatin A co-treated with the compound co-treated with 4-(5-benzo(1,3)dioxol-5-yl-4-pyridin-2-yl-1H-imidazol-2-yl)benzamide] results in decreased expression of CDC5L mRNA (PMID 27188386)
- [NOG protein co-treated with Phenylmercuric Acetate co-treated with the compound co-treated with 4-(5-benzo(1,3)dioxol-5-yl-4-pyridin-2-yl-1H-imidazol-2-yl)benzamide] results in decreased expression of CDC7 mRNA (PMID 27188386)
- [NOG protein co-treated with trichostatin A co-treated with the compound co-treated with 4-(5-benzo(1,3)dioxol-5-yl-4-pyridin-2-yl-1H-imidazol-2-yl)benzamide] results in decreased expression of CDC7 mRNA (PMID 27188386)
- [NOG protein co-treated with trichostatin A co-treated with the compound co-treated with 4-(5-benzo(1,3)dioxol-5-yl-4-pyridin-2-yl-1H-imidazol-2-yl)benzamide] results in decreased expression of CDCA2 mRNA (PMID 27188386)
- [NOG protein co-treated with trichostatin A co-treated with the compound co-treated with 4-(5-benzo(1,3)dioxol-5-yl-4-pyridin-2-yl-1H-imidazol-2-yl)benzamide] results in increased expression of CDCA7 mRNA (PMID 27188386)
- [NOG protein co-treated with Valproic Acid co-treated with the compound co-treated with 4-(5-benzo(1,3)dioxol-5-yl-4-pyridin-2-yl-1H-imidazol-2-yl)benzamide] results in increased expression of CDCA7 mRNA (PMID 27188386)
- [NOG protein co-treated with entinostat co-treated with the compound co-treated with 4-(5-benzo(1,3)dioxol-5-yl-4-pyridin-2-yl-1H-imidazol-2-yl)benzamide] results in increased expression of CDCA7L mRNA (PMID 27188386)
- [NOG protein co-treated with trichostatin A co-treated with the compound co-treated with 4-(5-benzo(1,3)dioxol-5-yl-4-pyridin-2-yl-1H-imidazol-2-yl)benzamide] results in increased expression of CDCA7L mRNA (PMID 27188386)
- [NOG protein co-treated with Valproic Acid co-treated with the compound co-treated with 4-(5-benzo(1,3)dioxol-5-yl-4-pyridin-2-yl-1H-imidazol-2-yl)benzamide] results in increased expression of CDCA7L mRNA (PMID 27188386)
- [NOG protein co-treated with Vorinostat co-treated with the compound co-treated with 4-(5-benzo(1,3)dioxol-5-yl-4-pyridin-2-yl-1H-imidazol-2-yl)benzamide] results in increased expression of CDCA7L mRNA (PMID 27188386)
- [NOG protein co-treated with entinostat co-treated with the compound co-treated with 4-(5-benzo(1,3)dioxol-5-yl-4-pyridin-2-yl-1H-imidazol-2-yl)benzamide] results in increased expression of CDCP1 mRNA (PMID 27188386)
- the compound inhibits the reaction [Capsaicin results in increased expression of CDH1 protein] (PMID 36044967)
- the compound promotes the reaction [4-O-methylascochlorin results in decreased expression of CDH1 protein] (PMID 35248696)
- [NOG protein co-treated with belinostat co-treated with the compound co-treated with 4-(5-benzo(1,3)dioxol-5-yl-4-pyridin-2-yl-1H-imidazol-2-yl)benzamide] results in increased expression of CDH1 mRNA (PMID 27188386)
- [NOG protein co-treated with entinostat co-treated with the compound co-treated with 4-(5-benzo(1,3)dioxol-5-yl-4-pyridin-2-yl-1H-imidazol-2-yl)benzamide] results in increased expression of CDH1 mRNA (PMID 27188386)
- [NOG protein co-treated with mercuric bromide co-treated with the compound co-treated with 4-(5-benzo(1,3)dioxol-5-yl-4-pyridin-2-yl-1H-imidazol-2-yl)benzamide] results in increased expression of CDH1 mRNA (PMID 27188386)
- [NOG protein co-treated with methylmercuric chloride co-treated with the compound co-treated with 4-(5-benzo(1,3)dioxol-5-yl-4-pyridin-2-yl-1H-imidazol-2-yl)benzamide] results in increased expression of CDH1 mRNA (PMID 27188386)
- [NOG protein co-treated with Panobinostat co-treated with the compound co-treated with 4-(5-benzo(1,3)dioxol-5-yl-4-pyridin-2-yl-1H-imidazol-2-yl)benzamide] results in increased expression of CDH1 mRNA (PMID 27188386)
- [NOG protein co-treated with Phenylmercuric Acetate co-treated with the compound co-treated with 4-(5-benzo(1,3)dioxol-5-yl-4-pyridin-2-yl-1H-imidazol-2-yl)benzamide] results in increased expression of CDH1 mRNA (PMID 27188386)
- [NOG protein co-treated with trichostatin A co-treated with the compound co-treated with 4-(5-benzo(1,3)dioxol-5-yl-4-pyridin-2-yl-1H-imidazol-2-yl)benzamide] results in increased expression of CDH1 mRNA (PMID 27188386)
- [NOG protein co-treated with Valproic Acid co-treated with the compound co-treated with 4-(5-benzo(1,3)dioxol-5-yl-4-pyridin-2-yl-1H-imidazol-2-yl)benzamide] results in increased expression of CDH1 mRNA (PMID 27188386)
- [NOG protein co-treated with Vorinostat co-treated with the compound co-treated with 4-(5-benzo(1,3)dioxol-5-yl-4-pyridin-2-yl-1H-imidazol-2-yl)benzamide] results in increased expression of CDH1 mRNA (PMID 27188386)
- [NOG protein co-treated with mercuric bromide co-treated with the compound co-treated with 4-(5-benzo(1,3)dioxol-5-yl-4-pyridin-2-yl-1H-imidazol-2-yl)benzamide] results in increased expression of CDH10 mRNA (PMID 27188386)
- [NOG protein co-treated with Panobinostat co-treated with the compound co-treated with 4-(5-benzo(1,3)dioxol-5-yl-4-pyridin-2-yl-1H-imidazol-2-yl)benzamide] results in increased expression of CDH10 mRNA (PMID 27188386)
- [NOG protein co-treated with Phenylmercuric Acetate co-treated with the compound co-treated with 4-(5-benzo(1,3)dioxol-5-yl-4-pyridin-2-yl-1H-imidazol-2-yl)benzamide] results in increased expression of CDH10 mRNA (PMID 27188386)
- [NOG protein co-treated with Valproic Acid co-treated with the compound co-treated with 4-(5-benzo(1,3)dioxol-5-yl-4-pyridin-2-yl-1H-imidazol-2-yl)benzamide] results in increased expression of CDH10 mRNA (PMID 27188386)
- [NOG protein co-treated with entinostat co-treated with the compound co-treated with 4-(5-benzo(1,3)dioxol-5-yl-4-pyridin-2-yl-1H-imidazol-2-yl)benzamide] results in decreased expression of CDH11 mRNA (PMID 27188386)
- [NOG protein co-treated with p-Chloromercuribenzoic Acid co-treated with the compound co-treated with 4-(5-benzo(1,3)dioxol-5-yl-4-pyridin-2-yl-1H-imidazol-2-yl)benzamide] results in decreased expression of CDH11 mRNA (PMID 27188386)
- [NOG protein co-treated with mercuric bromide co-treated with the compound co-treated with 4-(5-benzo(1,3)dioxol-5-yl-4-pyridin-2-yl-1H-imidazol-2-yl)benzamide] results in increased expression of CDH13 mRNA (PMID 27188386)
- [NOG protein co-treated with Phenylmercuric Acetate co-treated with the compound co-treated with 4-(5-benzo(1,3)dioxol-5-yl-4-pyridin-2-yl-1H-imidazol-2-yl)benzamide] results in increased expression of CDH13 mRNA (PMID 27188386)
- [NOG protein co-treated with entinostat co-treated with the compound co-treated with 4-(5-benzo(1,3)dioxol-5-yl-4-pyridin-2-yl-1H-imidazol-2-yl)benzamide] results in increased expression of CDH18 mRNA (PMID 27188386)
- [NOG protein co-treated with Panobinostat co-treated with the compound co-treated with 4-(5-benzo(1,3)dioxol-5-yl-4-pyridin-2-yl-1H-imidazol-2-yl)benzamide] results in increased expression of CDH18 mRNA (PMID 27188386)
- [NOG protein co-treated with Phenylmercuric Acetate co-treated with the compound co-treated with 4-(5-benzo(1,3)dioxol-5-yl-4-pyridin-2-yl-1H-imidazol-2-yl)benzamide] results in increased expression of CDH18 mRNA (PMID 27188386)
- [NOG protein co-treated with Valproic Acid co-treated with the compound co-treated with 4-(5-benzo(1,3)dioxol-5-yl-4-pyridin-2-yl-1H-imidazol-2-yl)benzamide] results in increased expression of CDH18 mRNA (PMID 27188386)
- [NOG protein co-treated with Vorinostat co-treated with the compound co-treated with 4-(5-benzo(1,3)dioxol-5-yl-4-pyridin-2-yl-1H-imidazol-2-yl)benzamide] results in increased expression of CDH18 mRNA (PMID 27188386)
- the compound inhibits the reaction [Capsaicin results in decreased expression of CDH2 protein] (PMID 36044967)
- [NOG protein co-treated with entinostat co-treated with the compound co-treated with 4-(5-benzo(1,3)dioxol-5-yl-4-pyridin-2-yl-1H-imidazol-2-yl)benzamide] results in decreased expression of CDH2 mRNA (PMID 27188386)
- [NOG protein co-treated with Panobinostat co-treated with the compound co-treated with 4-(5-benzo(1,3)dioxol-5-yl-4-pyridin-2-yl-1H-imidazol-2-yl)benzamide] results in decreased expression of CDH2 mRNA (PMID 27188386)
- [NOG protein co-treated with Phenylmercuric Acetate co-treated with the compound co-treated with 4-(5-benzo(1,3)dioxol-5-yl-4-pyridin-2-yl-1H-imidazol-2-yl)benzamide] results in decreased expression of CDH2 mRNA (PMID 27188386)
- [NOG protein co-treated with trichostatin A co-treated with the compound co-treated with 4-(5-benzo(1,3)dioxol-5-yl-4-pyridin-2-yl-1H-imidazol-2-yl)benzamide] results in decreased expression of CDH2 mRNA (PMID 27188386)
- [NOG protein co-treated with Valproic Acid co-treated with the compound co-treated with 4-(5-benzo(1,3)dioxol-5-yl-4-pyridin-2-yl-1H-imidazol-2-yl)benzamide] results in decreased expression of CDH2 mRNA (PMID 27188386)
- [NOG protein co-treated with Phenylmercuric Acetate co-treated with the compound co-treated with 4-(5-benzo(1,3)dioxol-5-yl-4-pyridin-2-yl-1H-imidazol-2-yl)benzamide] results in decreased expression of CDH23 mRNA (PMID 27188386)
- [NOG protein co-treated with Valproic Acid co-treated with the compound co-treated with 4-(5-benzo(1,3)dioxol-5-yl-4-pyridin-2-yl-1H-imidazol-2-yl)benzamide] results in increased expression of CDH23 mRNA (PMID 27188386)
- [NOG protein co-treated with belinostat co-treated with the compound co-treated with 4-(5-benzo(1,3)dioxol-5-yl-4-pyridin-2-yl-1H-imidazol-2-yl)benzamide] results in increased expression of CDH3 mRNA (PMID 27188386)
- [NOG protein co-treated with entinostat co-treated with the compound co-treated with 4-(5-benzo(1,3)dioxol-5-yl-4-pyridin-2-yl-1H-imidazol-2-yl)benzamide] results in increased expression of CDH3 mRNA (PMID 27188386)
- [NOG protein co-treated with mercuric bromide co-treated with the compound co-treated with 4-(5-benzo(1,3)dioxol-5-yl-4-pyridin-2-yl-1H-imidazol-2-yl)benzamide] results in increased expression of CDH3 mRNA (PMID 27188386)
- [NOG protein co-treated with Panobinostat co-treated with the compound co-treated with 4-(5-benzo(1,3)dioxol-5-yl-4-pyridin-2-yl-1H-imidazol-2-yl)benzamide] results in increased expression of CDH3 mRNA (PMID 27188386)
- [NOG protein co-treated with Phenylmercuric Acetate co-treated with the compound co-treated with 4-(5-benzo(1,3)dioxol-5-yl-4-pyridin-2-yl-1H-imidazol-2-yl)benzamide] results in increased expression of CDH3 mRNA (PMID 27188386)
- [NOG protein co-treated with trichostatin A co-treated with the compound co-treated with 4-(5-benzo(1,3)dioxol-5-yl-4-pyridin-2-yl-1H-imidazol-2-yl)benzamide] results in increased expression of CDH3 mRNA (PMID 27188386)
- [NOG protein co-treated with Valproic Acid co-treated with the compound co-treated with 4-(5-benzo(1,3)dioxol-5-yl-4-pyridin-2-yl-1H-imidazol-2-yl)benzamide] results in increased expression of CDH3 mRNA (PMID 27188386)
- [NOG protein co-treated with Phenylmercuric Acetate co-treated with the compound co-treated with 4-(5-benzo(1,3)dioxol-5-yl-4-pyridin-2-yl-1H-imidazol-2-yl)benzamide] results in increased expression of CDH5 mRNA (PMID 27188386)
- [NOG protein co-treated with Valproic Acid co-treated with the compound co-treated with 4-(5-benzo(1,3)dioxol-5-yl-4-pyridin-2-yl-1H-imidazol-2-yl)benzamide] results in increased expression of CDH5 mRNA (PMID 27188386)
- [NOG protein co-treated with mercuric bromide co-treated with the compound co-treated with 4-(5-benzo(1,3)dioxol-5-yl-4-pyridin-2-yl-1H-imidazol-2-yl)benzamide] results in increased expression of CDH6 mRNA (PMID 27188386)
- [NOG protein co-treated with methylmercuric chloride co-treated with the compound co-treated with 4-(5-benzo(1,3)dioxol-5-yl-4-pyridin-2-yl-1H-imidazol-2-yl)benzamide] results in increased expression of CDH6 mRNA (PMID 27188386)
- [NOG protein co-treated with p-Chloromercuribenzoic Acid co-treated with the compound co-treated with 4-(5-benzo(1,3)dioxol-5-yl-4-pyridin-2-yl-1H-imidazol-2-yl)benzamide] results in increased expression of CDH6 mRNA (PMID 27188386)
- [NOG protein co-treated with Phenylmercuric Acetate co-treated with the compound co-treated with 4-(5-benzo(1,3)dioxol-5-yl-4-pyridin-2-yl-1H-imidazol-2-yl)benzamide] results in increased expression of CDH6 mRNA (PMID 27188386)
- [NOG protein co-treated with trichostatin A co-treated with the compound co-treated with 4-(5-benzo(1,3)dioxol-5-yl-4-pyridin-2-yl-1H-imidazol-2-yl)benzamide] results in increased expression of CDH6 mRNA (PMID 27188386)
- [NOG protein co-treated with Valproic Acid co-treated with the compound co-treated with 4-(5-benzo(1,3)dioxol-5-yl-4-pyridin-2-yl-1H-imidazol-2-yl)benzamide] results in increased expression of CDH6 mRNA (PMID 27188386)
- [NOG protein co-treated with Vorinostat co-treated with the compound co-treated with 4-(5-benzo(1,3)dioxol-5-yl-4-pyridin-2-yl-1H-imidazol-2-yl)benzamide] results in increased expression of CDH6 mRNA (PMID 27188386)
- [NOG protein co-treated with mercuric bromide co-treated with the compound co-treated with 4-(5-benzo(1,3)dioxol-5-yl-4-pyridin-2-yl-1H-imidazol-2-yl)benzamide] results in decreased expression of CDH7 mRNA (PMID 27188386)
- [NOG protein co-treated with p-Chloromercuribenzoic Acid co-treated with the compound co-treated with 4-(5-benzo(1,3)dioxol-5-yl-4-pyridin-2-yl-1H-imidazol-2-yl)benzamide] results in decreased expression of CDH7 mRNA (PMID 27188386)
- [NOG protein co-treated with Valproic Acid co-treated with the compound co-treated with 4-(5-benzo(1,3)dioxol-5-yl-4-pyridin-2-yl-1H-imidazol-2-yl)benzamide] results in increased expression of CDH7 mRNA (PMID 27188386)
- [NOG protein co-treated with entinostat co-treated with the compound co-treated with 4-(5-benzo(1,3)dioxol-5-yl-4-pyridin-2-yl-1H-imidazol-2-yl)benzamide] results in decreased expression of CDH8 mRNA (PMID 27188386)
- [NOG protein co-treated with Panobinostat co-treated with the compound co-treated with 4-(5-benzo(1,3)dioxol-5-yl-4-pyridin-2-yl-1H-imidazol-2-yl)benzamide] results in decreased expression of CDH8 mRNA (PMID 27188386)
- [NOG protein co-treated with Phenylmercuric Acetate co-treated with the compound co-treated with 4-(5-benzo(1,3)dioxol-5-yl-4-pyridin-2-yl-1H-imidazol-2-yl)benzamide] results in increased expression of CDH8 mRNA (PMID 27188386)
- [NOG protein co-treated with trichostatin A co-treated with the compound co-treated with 4-(5-benzo(1,3)dioxol-5-yl-4-pyridin-2-yl-1H-imidazol-2-yl)benzamide] results in decreased expression of CDH8 mRNA (PMID 27188386)
- [NOG protein co-treated with Valproic Acid co-treated with the compound co-treated with 4-(5-benzo(1,3)dioxol-5-yl-4-pyridin-2-yl-1H-imidazol-2-yl)benzamide] results in decreased expression of CDH8 mRNA (PMID 27188386)
- [NOG protein co-treated with entinostat co-treated with the compound co-treated with 4-(5-benzo(1,3)dioxol-5-yl-4-pyridin-2-yl-1H-imidazol-2-yl)benzamide] results in increased expression of CDH9 mRNA (PMID 27188386)
- [NOG protein co-treated with mercuric bromide co-treated with the compound co-treated with 4-(5-benzo(1,3)dioxol-5-yl-4-pyridin-2-yl-1H-imidazol-2-yl)benzamide] results in decreased expression of CDH9 mRNA (PMID 27188386)
- [NOG protein co-treated with p-Chloromercuribenzoic Acid co-treated with the compound co-treated with 4-(5-benzo(1,3)dioxol-5-yl-4-pyridin-2-yl-1H-imidazol-2-yl)benzamide] results in decreased expression of CDH9 mRNA (PMID 27188386)
- [NOG protein co-treated with trichostatin A co-treated with the compound co-treated with 4-(5-benzo(1,3)dioxol-5-yl-4-pyridin-2-yl-1H-imidazol-2-yl)benzamide] results in increased expression of CDH9 mRNA (PMID 27188386)
- [NOG protein co-treated with Vorinostat co-treated with the compound co-treated with 4-(5-benzo(1,3)dioxol-5-yl-4-pyridin-2-yl-1H-imidazol-2-yl)benzamide] results in increased expression of CDH9 mRNA (PMID 27188386)
- [NOG protein co-treated with Phenylmercuric Acetate co-treated with the compound co-treated with 4-(5-benzo(1,3)dioxol-5-yl-4-pyridin-2-yl-1H-imidazol-2-yl)benzamide] results in decreased expression of CDHR1 mRNA (PMID 27188386)
- [NOG protein co-treated with Valproic Acid co-treated with the compound co-treated with 4-(5-benzo(1,3)dioxol-5-yl-4-pyridin-2-yl-1H-imidazol-2-yl)benzamide] results in decreased expression of CDHR1 mRNA (PMID 27188386)
- the compound results in decreased phosphorylation of and results in decreased expression of CDK1 protein (PMID 23274516)
- TP53 mutant form inhibits the reaction [the compound results in decreased phosphorylation of and results in decreased expression of CDK1 protein] (PMID 23274516)
- [NOG protein co-treated with entinostat co-treated with the compound co-treated with 4-(5-benzo(1,3)dioxol-5-yl-4-pyridin-2-yl-1H-imidazol-2-yl)benzamide] results in decreased expression of CDK12 mRNA (PMID 27188386)
- [NOG protein co-treated with Valproic Acid co-treated with the compound co-treated with 4-(5-benzo(1,3)dioxol-5-yl-4-pyridin-2-yl-1H-imidazol-2-yl)benzamide] results in decreased expression of CDK12 mRNA (PMID 27188386)
- [NOG protein co-treated with Valproic Acid co-treated with the compound co-treated with 4-(5-benzo(1,3)dioxol-5-yl-4-pyridin-2-yl-1H-imidazol-2-yl)benzamide] results in decreased expression of CDK16 mRNA (PMID 27188386)
- [NOG protein co-treated with mercuric bromide co-treated with the compound co-treated with 4-(5-benzo(1,3)dioxol-5-yl-4-pyridin-2-yl-1H-imidazol-2-yl)benzamide] results in decreased expression of CDK19 mRNA (PMID 27188386)
- [NOG protein co-treated with Panobinostat co-treated with the compound co-treated with 4-(5-benzo(1,3)dioxol-5-yl-4-pyridin-2-yl-1H-imidazol-2-yl)benzamide] results in decreased expression of CDK19 mRNA (PMID 27188386)
- [NOG protein co-treated with Phenylmercuric Acetate co-treated with the compound co-treated with 4-(5-benzo(1,3)dioxol-5-yl-4-pyridin-2-yl-1H-imidazol-2-yl)benzamide] results in decreased expression of CDK19 mRNA (PMID 27188386)

Compound: dorsomorphin (MeSH C516138)
